Regulon: Csal_3216 regulon
Species: Chromohalobacter salexigens DSM 3043
Database: RegPrecise 3
Biological process: Sugar utilization
Regulator family: LacI
Regulator locus tag: Csal_3216
Regulog: Csal_3216 - Oceanospirillales/Alteromonadales
Regulator type: Transcription factor
Regulation mode: repressor
Size: 7 genes in 2 operons
Method: comparative genomics reconstruction; positions are relative to the first gene's start codon

Regulated operons:
- Csal_3215-Csal_3214-Csal_3213-Csal_3212-Csal_3211. Sites: ATCTGGTAGCGCTACCAATA at -126 (score 6.8); TTTTGGTAGCGCTACCAAAA at -84 (score 7.3). Genes: Csal_3215: Predicted sugar carboxylase; Csal_3214: TRAP transporterm, DctP subunit; Csal_3213: TRAP transporter, DctQ system; Csal_3212: TRAP transporter, DctM subunit; Csal_3211: Predicted NAD-dependent sugar epimerase/dehydratase.
- Csal_3216-Csal_3217. Sites: TTTTGGTAGCGCTACCAAAA at -120 (score 7.3); TATTGGTAGCGCTACCAGAT at -78 (score 6.8). Genes: Csal_3216: Predicted transcriptional regulator, LacI family; Csal_3217: Hypothetical protein.
